Blood Platelet Disorders
Organism: Homo sapiens
Source: DisGeNet, disease

Members (3):
FERMT3, PLA2G4A, TBXA2R